Equation: L-histidinol phosphate + 2-oxoglutarate = 3-(imidazol-4-yl)-2-oxopropyl phosphate + L-glutamate
Left side:
- L-histidinol phosphate [L-histidinol phosphate(1−)]: CHEBI:57980; formula C6H11N3O4P, charge -1; SMILES [NH3+][C@H](COP(=O)([O-])[O-])Cc1c[nH]cn1
- 2-oxoglutarate [2-oxoglutarate(2−)]: CHEBI:16810; formula C5H4O5, charge -2; SMILES O=C([O-])CCC(=O)C(=O)[O-]
Right side:
- 3-(imidazol-4-yl)-2-oxopropyl phosphate [3-(imidazol-4-yl)-2-oxopropyl phosphate(2−)]: CHEBI:57766; formula C6H7N2O5P, charge -2; SMILES O=C(COP(=O)([O-])[O-])Cc1c[nH]cn1
- L-glutamate [L-glutamate(1−)]: CHEBI:29985; formula C5H8NO4, charge -1; SMILES [NH3+][C@@H](CCC(=O)[O-])C(=O)[O-]
Reaction SMILES (left to right): [NH3+][C@H](COP(=O)([O-])[O-])CC1=CNC=N1.O=C([O-])CCC(=O)C(=O)[O-]>>O=C(COP(=O)([O-])[O-])CC1=CNC=N1.[NH3+][C@@H](CCC(=O)[O-])C(=O)[O-]
Status: approved, chemically balanced.

- Mannheimia succiniciproducens (strain KCTC 0769BP / MBEL55E): hisC2 (Q65RB2; by sequence model); hisC1 (Q65S79; by sequence model)
- Maricaulis maris (strain MCS10) (Caulobacter maris): hisC (Q0AM22; by sequence model)
- Marinomonas sp. (strain MWYL1): hisC (A6VUD3; by sequence model)
- Mesorhizobium japonicum (strain LMG 29417 / CECT 9101 / MAFF 303099) (Mesorhizobium loti (strain MAFF 303099)): hisC1 (Q987C8); hisC3 (Q98B00); hisC2 (Q98G10)
- Methanobrevibacter smithii (strain ATCC 35061 / DSM 861 / OCM 144 / PS): hisC (A5UKY0; by sequence model)
- Methanocaldococcus jannaschii (strain ATCC 43067 / DSM 2661 / JAL-1 / JCM 10045 / NBRC 100440) (Methanococcus jannaschii): hisC (Q58365)
- Methanocella arvoryzae (strain DSM 22066 / NBRC 105507 / MRE50): hisC (Q0W253; by sequence model)
- Methanococcoides burtonii (strain DSM 6242 / NBRC 107633 / OCM 468 / ACE-M): hisC (Q12U08; by sequence model)
- Methanococcus aeolicus (strain ATCC BAA-1280 / DSM 17508 / OCM 812 / Nankai-3): hisC (A6UTL8; by sequence model)
- Methanococcus maripaludis (strain C5 / ATCC BAA-1333): hisC (A4FWW1; by sequence model)
- Methanococcus maripaludis (strain C6 / ATCC BAA-1332): hisC (A9AA96; by sequence model)
- Methanococcus maripaludis (strain C7 / ATCC BAA-1331): hisC (A6VGF6; by sequence model)
- Methanococcus maripaludis (strain DSM 14266 / JCM 13030 / NBRC 101832 / S2 / LL): hisC (P61003; by sequence model)
- Methanococcus vannielii (strain ATCC 35089 / DSM 1224 / JCM 13029 / OCM 148 / SB): hisC (A6UPL6; by sequence model)
- Methanocorpusculum labreanum (strain ATCC 43576 / DSM 4855 / Z): hisC (A2SSJ1; by sequence model)
- Methanoculleus marisnigri (strain ATCC 35101 / DSM 1498 / JR1): hisC (A3CWS8; by sequence model)
- Methanopyrus kandleri (strain AV19 / DSM 6324 / JCM 9639 / NBRC 100938): hisC (Q8TVG3; by sequence model)
- Methanosarcina acetivorans (strain ATCC 35395 / DSM 2834 / JCM 12185 / C2A): hisC (Q8TUE9; by sequence model)
- Methanosarcina barkeri (strain Fusaro / DSM 804): hisC (Q46E46; by sequence model)
- Methanosarcina mazei (strain ATCC BAA-159 / DSM 3647 / Goe1 / Go1 / JCM 11833 / OCM 88) (Methanosarcina frisia): hisC (Q8PX17; by sequence model)
- Methanosphaera stadtmanae (strain ATCC 43021 / DSM 3091 / JCM 11832 / MCB-3): hisC (Q2NEQ0; by sequence model)
- Methanosphaerula palustris (strain ATCC BAA-1556 / DSM 19958 / E1-9c): hisC (B8GIB0; by sequence model)
- Methanothermobacter thermautotrophicus (strain ATCC 29096 / DSM 1053 / JCM 10044 / NBRC 100330 / Delta H) (Methanobacterium thermoautotrophicum): hisC (O27624)
- Methylacidiphilum infernorum (isolate V4) (Methylokorus infernorum (strain V4)): hisC (B3DXN2; by sequence model)
- Methylibium petroleiphilum (strain ATCC BAA-1232 / LMG 22953 / PM1): hisC (A2SE05; by sequence model)
- Methylobacillus flagellatus: hisC (O07131)
- Methylobacterium nodulans (strain LMG 21967 / CNCM I-2342 / ORS 2060): hisC (B8IRU5; by sequence model)
- Methylobacterium sp. (strain 4-46): hisC (B0UN04; by sequence model)
- Methylococcus capsulatus (strain ATCC 33009 / NCIMB 11132 / Bath): hisC2 (Q608S3; by sequence model); hisC1 (Q609W4; by sequence model)
- Microcystis aeruginosa (strain NIES-843 / IAM M-2473): hisC (B0JJJ7; by sequence model)
- Moorella thermoacetica (strain ATCC 39073 / JCM 9320): hisC (Q2RL44; by sequence model)
- Mycobacterium avium (strain 104): hisC (A0QHI1; by sequence model)
- Mycobacterium bovis (strain ATCC BAA-935 / AF2122/97): hisC (P0A679; by sequence model); BQ2027_MB2256C (P63501; by similarity)
- Mycobacterium bovis (strain BCG / Pasteur 1173P2): hisC (A1KJ16; by sequence model)
- Mycobacterium bovis (strain BCG / Tokyo 172 / ATCC 35737 / TMC 1019): hisC (C1ANM2; by sequence model)
- Mycobacterium leprae (strain Br4923): hisC (B8ZRB0; by sequence model)
- Mycobacterium leprae (strain TN): hisC (Q9X7B8; by sequence model)
- Mycobacterium marinum (strain ATCC BAA-535 / M): hisC (B2HQA3; by sequence model)
- Mycobacterium sp. (strain JLS): hisC (A3Q130; by sequence model)
- Mycobacterium sp. (strain KMS): hisC (A1UHK7; by sequence model)
- Mycobacterium sp. (strain MCS): hisC (Q1B7G5; by sequence model)
- Mycobacterium tuberculosis (strain ATCC 25177 / H37Ra): hisC (A5U2V6; by sequence model)
- Mycobacterium tuberculosis (strain CDC 1551 / Oshkosh): hisC (P9WML6; by sequence model); MT2290 (P9WQ88; by similarity)
- Mycobacterium ulcerans (strain Agy99): hisC (A0PP15; by sequence model)
- Mycolicibacterium paratuberculosis (strain ATCC BAA-968 / K-10) (Mycobacterium paratuberculosis): hisC (P61001; by sequence model)
- Mycolicibacterium smegmatis (Mycobacterium smegmatis): hisC (P28735)
- Mycolicibacterium smegmatis (strain ATCC 700084 / mc(2)155) (Mycobacterium smegmatis): hisC (A0QX82; by sequence model)
- Mycolicibacterium vanbaalenii (strain DSM 7251 / JCM 13017 / BCRC 16820 / KCTC 9966 / NRRL B-24157 / PYR-1) (Mycobacterium vanbaalenii): hisC (A1T8W2; by sequence model)
- Natronomonas pharaonis (strain ATCC 35678 / DSM 2160 / CIP 103997 / JCM 8858 / NBRC 14720 / NCIMB 2260 / Gabara) (Halobacterium pharaonis): hisC (Q3IRT1; by sequence model)
- Neisseria gonorrhoeae (strain ATCC 700825 / FA 1090): hisC (Q5F7D7; by sequence model)
- Neisseria gonorrhoeae (strain NCCP11945): hisC (B4RJ05; by sequence model)
- Neisseria meningitidis serogroup A / serotype 4A (strain DSM 15465 / Z2491): hisC (Q9JTH8; by sequence model)
- Neisseria meningitidis serogroup B (strain ATCC BAA-335 / MC58): hisC (Q9JYH7; by sequence model)
- Neisseria meningitidis serogroup C (strain 053442): hisC (A9M185; by sequence model)
- Neisseria meningitidis serogroup C / serotype 2a (strain ATCC 700532 / DSM 15464 / FAM18): hisC (A1KV06; by sequence model)
- Nicotiana plumbaginifolia (Leadwort-leaved tobacco) (Tex-Mex tobacco): HPA (Q9FEW2)
- Nicotiana tabacum (Common tobacco): HPA (O82030)
- Nitratidesulfovibrio vulgaris (strain ATCC 29579 / DSM 644 / CCUG 34227 / NCIMB 8303 / VKM B-1760 / Hildenborough) (Desulfovibrio vulgaris): hisC (Q72DA0; by sequence model)
- Nitratidesulfovibrio vulgaris (strain DP4) (Desulfovibrio vulgaris): hisC (A1VEW4; by sequence model)
- Nitratiruptor sp. (strain SB155-2): hisC (A6Q1Z5; by sequence model)
- Nitrobacter hamburgensis (strain DSM 10229 / NCIMB 13809 / X14): hisC (Q1QQD5; by sequence model)
- Nitrobacter winogradskyi (strain ATCC 25391 / DSM 10237 / CIP 104748 / NCIMB 11846 / Nb-255): hisC (Q3SV41; by sequence model)
- Nitrosococcus oceani (strain ATCC 19707 / BCRC 17464 / JCM 30415 / NCIMB 11848 / C-107): hisC2 (Q3J7H2; by sequence model); hisC1 (Q3JEN8; by sequence model)
- Nitrosomonas europaea (strain ATCC 19718 / CIP 103999 / KCTC 2705 / NBRC 14298): hisC1 (Q82WM3); hisC2 (Q82XE0)
- Nitrosospira multiformis (strain ATCC 25196 / NCIMB 11849 / C 71): hisC2 (Q2Y6Y6; by sequence model); hisC1 (Q2YAU6; by sequence model)
- Nocardia farcinica (strain IFM 10152): hisC (Q5YYP9; by sequence model)
- Nostoc sp. (strain PCC 7120 / SAG 25.82 / UTEX 2576): hisC2 (Q8YMG7); hisC1 (Q8YV89)
- Novosphingobium aromaticivorans (strain ATCC 700278 / DSM 12444 / CCUG 56034 / CIP 105152 / NBRC 16084 / F199): hisC (Q2GAI1; by sequence model)
- Oceanobacillus iheyensis (strain DSM 14371 / CIP 107618 / JCM 11309 / KCTC 3954 / HTE831): hisC2 (Q8EQB9); hisC1 (Q8ESS3)
- Oleidesulfovibrio alaskensis (strain ATCC BAA-1058 / DSM 17464 / G20) (Desulfovibrio alaskensis): hisC (Q311Z4; by sequence model)
- Paenarthrobacter aurescens (strain TC1): hisC (A1R558; by sequence model)
- Parabacteroides distasonis (strain ATCC 8503 / DSM 20701 / CIP 104284 / JCM 5825 / NCTC 11152): hisC (A6LAM2; by sequence model)
- Paracidovorax citrulli (strain AAC00-1) (Acidovorax citrulli): hisC (A1TKZ0; by sequence model)
- Paracoccus denitrificans (strain Pd 1222): hisC (Q51687; by sequence model)
- Paramagnetospirillum magneticum (strain ATCC 700264 / AMB-1) (Magnetospirillum magneticum): hisC (Q2W047; by sequence model)
- Pasteurella multocida (strain Pm70): hisC1 (Q9CLM3); hisC2 (Q9CMI7)
- Pectobacterium atrosepticum (strain SCRI 1043 / ATCC BAA-672) (Erwinia carotovora subsp. atroseptica): hisC (Q6D410; by sequence model)
- Pectobacterium carotovorum subsp. carotovorum (strain PC1): hisC (C6DF75; by sequence model)
- Pelagibacter ubique (strain HTCC1062): hisC (Q4FP52; by sequence model)
- Pelodictyon phaeoclathratiforme (strain DSM 5477 / BU-1): hisC (B4SGL8; by sequence model)
- Pelotomaculum thermopropionicum (strain DSM 13744 / JCM 10971 / SI): hisC (A5CZ78; by sequence model)
- Phocaeicola vulgatus (strain ATCC 8482 / DSM 1447 / JCM 5826 / CCUG 4940 / NBRC 14291 / NCTC 11154) (Bacteroides vulgatus): hisC (A6L2V8; by sequence model)
- Photobacterium profundum (strain SS9): hisC (Q6LT75; by sequence model)
- Photorhabdus laumondii subsp. laumondii (strain DSM 15139 / CIP 105565 / TT01) (Photorhabdus luminescens subsp. laumondii): hisCD (Q7N6I1)
- Polaromonas naphthalenivorans (strain CJ2): hisC (A1VK38; by sequence model)
- Prosthecochloris aestuarii (strain DSM 271 / SK 413): hisC (B4S8L6; by sequence model)
- Pseudoalteromonas atlantica (strain T6c / ATCC BAA-1087): hisC (Q15RU8; by sequence model)
- Pseudomonas aeruginosa (strain ATCC 15692 / DSM 22644 / CIP 104116 / JCM 14847 / LMG 12228 / 1C / PRS 101 / PAO1): hisC1 (Q9HVX0); hisC2 (Q9HZ68)
- Pseudomonas entomophila (strain DSM 28517 / CCUG 61470 / CECT 7985 / L48): hisC (Q1IE97; by sequence model)
- Pseudomonas fluorescens (strain ATCC BAA-477 / NRRL B-23932 / Pf-5): hisC2 (Q4K8N0; by sequence model); hisC1 (Q4KI72; by sequence model)
- Pseudomonas fluorescens (strain Pf0-1): hisC2 (Q3K8U2; by sequence model); hisC1 (Q3KHZ1; by sequence model)
- Pseudomonas putida (strain ATCC 47054 / DSM 6125 / CFBP 8728 / NCIMB 11950 / KT2440): hisC (Q88P86; by sequence model)
- Pseudomonas putida (strain ATCC 700007 / DSM 6899 / JCM 31910 / BCRC 17059 / LMG 24140 / F1): hisC (A5VZ57; by sequence model)
- Pseudomonas putida (strain GB-1): hisC (B0KQJ6; by sequence model)
- Pseudomonas putida (strain W619): hisC (B1JBC0; by sequence model)
- Pseudomonas savastanoi pv. phaseolicola (strain 1448A / Race 6) (Pseudomonas syringae pv. phaseolicola (strain 1448A / Race 6)): hisC (Q48ED0; by sequence model)
- Pseudomonas syringae pv. syringae (strain B728a): hisC (Q4ZNW0; by sequence model)
- Pseudomonas syringae pv. tomato (strain ATCC BAA-871 / DC3000): hisC (Q87WV6; by sequence model)
- Psychrobacter arcticus (strain DSM 17307 / VKM B-2377 / 273-4): hisC2 (Q4FQF9; by sequence model); hisC1 (Q4FSH2; by sequence model)
- Pyrococcus furiosus (strain ATCC 43587 / DSM 3638 / JCM 8422 / Vc1): hisC (Q8TH25; by sequence model)
- Ralstonia nicotianae (strain ATCC BAA-1114 / GMI1000) (Ralstonia solanacearum): hisC1 (Q8XV80); hisC2 (Q8Y0Y8)
- Rhizobium meliloti (strain 1021) (Ensifer meliloti) (Sinorhizobium meliloti): hisC2 (Q92L21); hisC1 (Q92MG0); hisC3 (Q930J0)
- Rhodococcus jostii (strain RHA1): hisC (Q0SHX9; by sequence model)
- Rhodococcus opacus (strain B4): hisC (C1ATZ5; by sequence model)
- Rhodopirellula baltica (strain DSM 10527 / NCIMB 13988 / SH1): hisC (Q7UNC3; by sequence model)
- Rhodopseudomonas palustris (strain ATCC BAA-98 / CGA009): hisC (P61002; by sequence model)
- Rhodopseudomonas palustris (strain BisA53): hisC (Q07IG8; by sequence model)
- Rhodopseudomonas palustris (strain BisB18): hisC (Q20YH9; by sequence model)
- Rhodopseudomonas palustris (strain BisB5): hisC (Q131B9; by sequence model)
- Rhodopseudomonas palustris (strain HaA2): hisC (Q2IS68; by sequence model)
- Rhodopseudomonas palustris (strain TIE-1): hisC (B3Q8Z5; by sequence model)
- Rhodospirillum centenum (strain ATCC 51521 / SW): hisC (B6IYQ0; by sequence model)
- Rhodospirillum rubrum (strain ATCC 11170 / ATH 1.1.1 / DSM 467 / LMG 4362 / NCIMB 8255 / S1): hisC (Q2RP86; by sequence model)
- Rippkaea orientalis (strain PCC 8801 / RF-1) (Cyanothece sp. (strain PCC 8801)): hisC (B7JUI4; by sequence model)
- Roseiflexus castenholzii (strain DSM 13941 / HLO8): hisC (A7NFV2; by sequence model)
- Roseiflexus sp. (strain RS-1): hisC (A5V022; by sequence model)
- Roseobacter denitrificans (strain ATCC 33942 / OCh 114) (Erythrobacter sp. (strain OCh 114)) (Roseobacter denitrificans): hisC (Q163G3; by sequence model)
- Rubrobacter xylanophilus (strain DSM 9941 / JCM 11954 / NBRC 16129 / PRD-1): hisC (Q1AY33; by sequence model)
- Ruegeria pomeroyi (strain ATCC 700808 / DSM 15171 / DSS-3) (Silicibacter pomeroyi): hisC (Q5LNM6; by sequence model)
- Ruegeria sp. (strain TM1040) (Silicibacter sp.): hisC (Q1GET3; by sequence model)
- Ruminiclostridium cellulolyticum (strain ATCC 35319 / DSM 5812 / JCM 6584 / H10) (Clostridium cellulolyticum): hisC (B8I5V1; by sequence model)
- Saccharolobus solfataricus (strain ATCC 35092 / DSM 1617 / JCM 11322 / P2) (Sulfolobus solfataricus): hisC (O33770)
- Saccharomyces cerevisiae (strain ATCC 204508 / S288c) (Baker's yeast): HIS5 (P07172; curator inference; PMID:14190241)
- Salmonella agona (strain SL483): hisC (B5EX40; by sequence model)
- Salmonella arizonae (strain ATCC BAA-731 / CDC346-86 / RSK2980): hisC (A9ML15; by sequence model)
- Salmonella choleraesuis (strain SC-B67): hisC (Q57MS2; by sequence model)
- Salmonella dublin (strain CT_02021853): hisC (B5FM42; by sequence model)
- Salmonella enteritidis PT4 (strain P125109): hisC (B5QZL3; by sequence model)
- Salmonella gallinarum (strain 287/91 / NCTC 13346): hisC (B5RBR3; by sequence model)
- Salmonella heidelberg (strain SL476): hisC (B4T9N5; by sequence model)
- Salmonella newport (strain SL254): hisC (B4SX42; by sequence model)
- Salmonella paratyphi A (strain AKU_12601): hisC (B5BFB9; by sequence model)
- Salmonella paratyphi A (strain ATCC 9150 / SARB42): hisC (Q5PDP4; by sequence model)
- Salmonella paratyphi B (strain ATCC BAA-1250 / SPB7): hisC (A9MSC2; by sequence model)
- Salmonella paratyphi C (strain RKS4594): hisC (C0Q1K1; by sequence model)
- Salmonella schwarzengrund (strain CVM19633): hisC (B4TMR6; by sequence model)
- Salmonella typhi: hisC (Q8Z5J9; by sequence model)
- Salmonella typhimurium (strain LT2 / SGSC1412 / ATCC 700720): hisC (P10369)
- Schizosaccharomyces pombe (strain 972 / ATCC 24843) (Fission yeast): his3 (P36605)
- Serratia proteamaculans (strain 568): hisC (A8GC78; by sequence model)
- Shewanella amazonensis (strain ATCC BAA-1098 / SB2B): hisC (A1S6Z2; by sequence model)
- Shewanella oneidensis (strain ATCC 700550 / JCM 31522 / CIP 106686 / LMG 19005 / NCIMB 14063 / MR-1): hisC (Q8EFB2; by sequence model)
- Shigella boydii serotype 18 (strain CDC 3083-94 / BS512): hisC (B2TYF9; by sequence model)
- Shigella boydii serotype 4 (strain Sb227): hisC (Q323J1; by sequence model)
- Shigella dysenteriae serotype 1 (strain Sd197): hisC (Q32EF0; by sequence model)
- Shigella flexneri: hisC (Q83KJ6; by sequence model)
- Shigella flexneri serotype 5b (strain 8401): hisC (Q0T3A6; by sequence model)
- Shigella sonnei (strain Ss046): hisC (Q3Z0G4; by sequence model)
- Shouchella clausii (strain KSM-K16) (Alkalihalobacillus clausii): hisC (Q5WGR9; by sequence model)
- Sinorhizobium fredii (strain NBRC 101917 / NGR234): hisC (P55683)
- Sodalis glossinidius (strain morsitans): hisC (Q2NTX2; by sequence model)
- Sphingopyxis alaskensis (strain DSM 13593 / LMG 18877 / RB2256) (Sphingomonas alaskensis): hisC (Q1GP30; by sequence model)
- Staphylococcus aureus (strain COL): hisC (Q5HHU9; by sequence model)
- Staphylococcus aureus (strain JH1): hisC (A6TZK2; by sequence model)
- Staphylococcus aureus (strain JH9): hisC (A5IQS7; by sequence model)
- Staphylococcus aureus (strain MRSA252): hisC (Q6GIR8; by sequence model)
- Staphylococcus aureus (strain MSSA476): hisC (Q6GBA6; by sequence model)
- Staphylococcus aureus (strain MW2): hisC (Q8NXN3; by sequence model)
- Staphylococcus aureus (strain Mu3 / ATCC 700698): hisC (A7WZL0; by sequence model)
- Staphylococcus aureus (strain Mu50 / ATCC 700699): hisC (P67724; by sequence model)
- Staphylococcus aureus (strain N315): hisC (P67725; by sequence model)
- Staphylococcus aureus (strain NCTC 8325 / PS 47): hisC (Q2G087; by sequence model)
- Staphylococcus aureus (strain Newman): hisC (A6QF32; by sequence model)
- Staphylococcus aureus (strain USA300 / TCH1516): hisC (A8YZZ5; by sequence model)
- Staphylococcus aureus (strain USA300): hisC (Q2FIR7; by sequence model)
- Staphylococcus aureus (strain bovine RF122 / ET3-1): hisC (Q2YSI3; by sequence model)
- Staphylococcus carnosus (strain TM300): hisC (B9DK21; by sequence model)
- Staphylococcus epidermidis (strain ATCC 12228 / FDA PCI 1200): hisC (Q8CTG8; by sequence model)
- Staphylococcus epidermidis (strain ATCC 35984 / DSM 28319 / BCRC 17069 / CCUG 31568 / BM 3577 / RP62A): hisC (Q5HR08; by sequence model)
- Staphylococcus haemolyticus (strain JCSC1435): hisC (Q4L4E7; by sequence model)
- Staphylococcus saprophyticus subsp. saprophyticus (strain ATCC 15305 / DSM 20229 / NCIMB 8711 / NCTC 7292 / S-41): hisC (Q49VS0; by sequence model)
- Stenotrophomonas maltophilia (strain K279a): hisC (B2FPM0; by sequence model)
- Stenotrophomonas maltophilia (strain R551-3): hisC (B4STN8; by sequence model)
- Streptococcus gordonii (strain Challis / ATCC 35105 / BCRC 15272 / CH1 / DL1 / V288): hisC (A8AY31; by sequence model)
- Streptococcus mutans serotype c (strain ATCC 700610 / UA159): hisC (Q8DTQ4; by sequence model)
- Streptococcus sanguinis (strain SK36): hisC (A3CNT7; by sequence model)
- Streptococcus thermophilus (strain ATCC BAA-491 / LMD-9): hisC (Q03K75; by sequence model)
- Streptomyces avermitilis (strain ATCC 31267 / DSM 46492 / JCM 5070 / NBRC 14893 / NCIMB 12804 / NRRL 8165 / MA-4680): hisC (Q82AA5)
- Streptomyces coelicolor (strain ATCC BAA-471 / A3(2) / M145): hisC (P16246)
- Stutzerimonas stutzeri (Pseudomonas stutzeri): hisC (Q9RI00; by sequence model)
- Sulfurimonas denitrificans (strain ATCC 33889 / DSM 1251) (Thiomicrospira denitrificans (strain ATCC 33889 / DSM 1251)): hisC (Q30TC9; by sequence model)
- Sulfurisphaera tokodaii (strain DSM 16993 / JCM 10545 / NBRC 100140 / 7) (Sulfolobus tokodaii): hisC (Q970Z4)
- Sulfurovum sp. (strain NBC37-1): hisC (A6QBY8; by sequence model)
- Symbiobacterium thermophilum (strain DSM 24528 / JCM 14929 / IAM 14863 / T): hisC (Q67KI2; by sequence model)
- Synechococcus elongatus (strain ATCC 33912 / PCC 7942 / FACHB-805) (Anacystis nidulans R2): hisC (Q31PF9; by sequence model)
- Synechococcus sp. (strain ATCC 27144 / PCC 6301 / SAUG 1402/1) (Anacystis nidulans): hisC (Q5N4R3; by sequence model)
- Synechococcus sp. (strain JA-2-3B'a(2-13)) (Cyanobacteria bacterium Yellowstone B-Prime): hisC (Q2JPM4; by sequence model)
- Synechococcus sp. (strain JA-3-3Ab) (Cyanobacteria bacterium Yellowstone A-Prime): hisC (Q2JTG5; by sequence model)
- Synechocystis sp. (strain ATCC 27184 / PCC 6803 / Kazusa): hisC (P73807)
- Syntrophotalea carbinolica (strain DSM 2380 / NBRC 103641 / GraBd1) (Pelobacter carbinolicus): hisC (Q3A7R3; by sequence model)
- Syntrophus aciditrophicus (strain SB): hisC (Q2LST8; by sequence model)
- Thermoanaerobacter pseudethanolicus (strain ATCC 33223 / 39E) (Clostridium thermohydrosulfuricum): hisC (B0K735; by sequence model)
- Thermoanaerobacter sp. (strain X514): hisC (B0K625; by sequence model)
- Thermobifida fusca (strain YX): hisC (Q47QS8; by sequence model)
- Thermococcus gammatolerans (strain DSM 15229 / JCM 11827 / EJ3): hisC (C5A7A4; by sequence model)
- Thermococcus kodakarensis (strain ATCC BAA-918 / JCM 12380 / KOD1) (Pyrococcus kodakaraensis (strain KOD1)): hisC (Q5JFU6; by sequence model)
- Thermosynechococcus vestitus (strain NIES-2133 / IAM M-273 / BP-1): hisC (Q8DM42; by sequence model)
- Thermotoga maritima (strain ATCC 43589 / DSM 3109 / JCM 10099 / NBRC 100826 / MSB8): hisC (Q9X0D0; by sequence model)
- Thermotoga neapolitana (strain ATCC 49049 / DSM 4359 / NBRC 107923 / NS-E): hisC (B9K9R9; by sequence model)
- Thermotoga petrophila (strain ATCC BAA-488 / DSM 13995 / JCM 10881 / RKU-1): hisC (A5INE2; by sequence model)
- Thermotoga sp. (strain RQ2): hisC (B1L869; by sequence model)
- Thiobacillus denitrificans (strain ATCC 25259 / T1): hisC2 (Q3SI68; by sequence model); hisC1 (Q3SK85; by sequence model)
- Thiocapsa roseopersicina: hisC (Q9L6I2)
- Trichodesmium erythraeum (strain IMS101): hisC (Q10VS0; by sequence model)
- Trichormus variabilis (strain ATCC 29413 / PCC 7937) (Anabaena variabilis): hisC1 (Q3M504; by sequence model); hisC2 (Q3MAX6; by sequence model)
- Vesicomyosocius okutanii subsp. Calyptogena okutanii (strain HA): hisC (A5CVR5; by sequence model)
- Vibrio campbellii (strain ATCC BAA-1116): hisC (A7MX17; by sequence model)
- Vibrio cholerae serotype O1 (strain ATCC 39315 / El Tor Inaba N16961): hisC (Q9KSX2; by sequence model)
- Vibrio cholerae serotype O1 (strain ATCC 39541 / Classical Ogawa 395 / O395): hisC (A5F2A2; by sequence model)
- Vibrio cholerae serotype O1 (strain M66-2): hisC (C3LU31; by sequence model)
- Vibrio parahaemolyticus serotype O3:K6 (strain RIMD 2210633): hisC (Q87QL0; by sequence model)
- Vibrio vulnificus (strain CMCP6): hisC (Q8D8Q1; by sequence model)
- Vibrio vulnificus (strain YJ016): hisC (Q7MLS5; by sequence model)
- Wolinella succinogenes (strain ATCC 29543 / DSM 1740 / CCUG 13145 / JCM 31913 / LMG 7466 / NCTC 11488 / FDC 602W) (Vibrio succinogenes): hisC (Q7M7Y6; by sequence model)
- Xanthobacter versatilis: hisC (A7ICA9; by sequence model)
- Xanthomonas campestris pv. campestris (strain 8004): hisC (Q4UU41; by sequence model)
- Xanthomonas campestris pv. campestris (strain ATCC 33913 / DSM 3586 / NCPPB 528 / LMG 568 / P 25): hisC (P58892; by sequence model)
- Xanthomonas campestris pv. campestris (strain B100): hisC (B0RSL5; by sequence model)
- Xanthomonas citri pv. citri (strain 306): hisC (P58891; by sequence model)
- Xanthomonas euvesicatoria pv. vesicatoria (strain 85-10) (Xanthomonas campestris pv. vesicatoria): hisC (Q3BUF6; by sequence model)
- Xanthomonas oryzae pv. oryzae (strain KACC10331 / KXO85): hisC (Q5H0L0; by sequence model)
- Xanthomonas oryzae pv. oryzae (strain MAFF 311018): hisC (Q2P3K2; by sequence model)
- Xylella fastidiosa (strain 9a5c): hisC (Q9PBC6; by sequence model)
- Xylella fastidiosa (strain M12): hisC (B0U3B2; by sequence model)
- Xylella fastidiosa (strain M23): hisC (B2I5Y0; by sequence model)
- Xylella fastidiosa (strain Temecula1 / ATCC 700964): hisC (Q87C30)
- Yersinia enterocolitica serotype O:8 / biotype 1B (strain NCTC 13174 / 8081): hisC (A1JTV9; by sequence model)
- Yersinia pestis: hisC (Q8ZFX6; by sequence model)
- Yersinia pestis (strain Pestoides F): hisC (A4TKK4; by sequence model)
- Yersinia pestis bv. Antiqua (strain Angola): hisC (A9R2K5; by sequence model)
- Yersinia pestis bv. Antiqua (strain Antiqua): hisC (Q1C9R1; by sequence model)
- Yersinia pestis bv. Antiqua (strain Nepal516): hisC (Q1CGX0; by sequence model)
- Yersinia pseudotuberculosis serotype I (strain IP32953): hisC (Q66C50; by sequence model)
- Yersinia pseudotuberculosis serotype IB (strain PB1/+): hisC (B2JZM8; by sequence model)
- Yersinia pseudotuberculosis serotype O:1b (strain IP 31758): hisC (A7FJH1; by sequence model)
- Yersinia pseudotuberculosis serotype O:3 (strain YPIII): hisC (B1JPW1; by sequence model)

Literature: PMID:15007066, PMID:11518529, PMID:18560156

Enzyme classification: EC 2.6.1.9, histidinol-phosphate transaminase
Gene Ontology function: GO:0004400 L-histidinol-phosphate:2-oxoglutarate transaminase activity
Cross-references: EcoCyc HISTAMINOTRANS-RXN; MetaCyc HISTAMINOTRANS-RXN; KEGG R03243
Rhea entry RHEA:23744. (part 2 of 2)
